Curated chemical-gene interactions, Comparative Toxicogenomics Database (part 7 of 10)
Organism: Rattus norvegicus

- the compound inhibits the reaction [Carbon Tetrachloride results in decreased expression of PCMTD2 mRNA] (PMID 31150632)
- the compound inhibits the reaction [Carbon Tetrachloride results in decreased expression of PCNX1 mRNA] (PMID 31150632)
- the compound inhibits the reaction [Carbon Tetrachloride results in decreased expression of PCTP mRNA] (PMID 31150632)
- the compound inhibits the reaction [Carbon Tetrachloride results in decreased expression of PCYOX1 mRNA] (PMID 31150632)
- the compound inhibits the reaction [Carbon Tetrachloride results in increased expression of PDCD11 mRNA] (PMID 31150632)
- the compound inhibits the reaction [Carbon Tetrachloride results in increased expression of PDCD2 mRNA] (PMID 31150632)
- the compound inhibits the reaction [Carbon Tetrachloride results in increased expression of PDCD6 mRNA] (PMID 31150632)
- the compound inhibits the reaction [Carbon Tetrachloride results in increased expression of PDE12 mRNA] (PMID 31150632)
- the compound inhibits the reaction [Carbon Tetrachloride results in decreased expression of PDE3B mRNA] (PMID 31150632)
- the compound inhibits the reaction [Carbon Tetrachloride results in increased expression of PDE4B mRNA] (PMID 31150632)
- the compound inhibits the reaction [Carbon Tetrachloride results in increased expression of PDLIM1 mRNA] (PMID 31150632)
- the compound inhibits the reaction [Carbon Tetrachloride results in increased expression of PDP1 mRNA] (PMID 31150632)
- the compound inhibits the reaction [Carbon Tetrachloride results in decreased expression of PDP2 mRNA] (PMID 31150632)
- the compound inhibits the reaction [Carbon Tetrachloride results in decreased expression of PDPR mRNA] (PMID 31150632)
- the compound inhibits the reaction [Carbon Tetrachloride results in increased expression of PDRG1 mRNA] (PMID 31150632)
- the compound inhibits the reaction [Carbon Tetrachloride results in decreased expression of PDXK mRNA] (PMID 31150632)
- the compound inhibits the reaction [Carbon Tetrachloride results in decreased expression of PDXKL1 mRNA] (PMID 31150632)
- the compound inhibits the reaction [Carbon Tetrachloride results in decreased expression of PDZK1 mRNA] (PMID 31150632)
- the compound inhibits the reaction [Carbon Tetrachloride results in decreased expression of PDZPH1 mRNA] (PMID 31150632)
- the compound inhibits the reaction [Carbon Tetrachloride results in increased expression of PEAK1 mRNA] (PMID 31150632)
- the compound inhibits the reaction [Carbon Tetrachloride results in decreased expression of PECR mRNA] (PMID 31150632)
- the compound inhibits the reaction [Carbon Tetrachloride results in increased expression of PELO mRNA] (PMID 31150632)
- the compound inhibits the reaction [Carbon Tetrachloride results in increased expression of PELP1 mRNA] (PMID 31150632)
- the compound inhibits the reaction [Carbon Tetrachloride results in decreased expression of PEMT mRNA] (PMID 31150632)
- the compound inhibits the reaction [Carbon Tetrachloride results in decreased expression of PER2 mRNA] (PMID 31150632)
- the compound inhibits the reaction [Carbon Tetrachloride results in decreased expression of PER3 mRNA] (PMID 31150632)
- the compound inhibits the reaction [Carbon Tetrachloride results in increased expression of PES1 mRNA] (PMID 31150632)
- the compound inhibits the reaction [Carbon Tetrachloride results in decreased expression of PEX19 mRNA] (PMID 31150632)
- the compound inhibits the reaction [Carbon Tetrachloride results in increased expression of PFDN4 mRNA] (PMID 31150632)
- the compound inhibits the reaction [Carbon Tetrachloride results in increased expression of PGAM5 mRNA] (PMID 31150632)
- the compound inhibits the reaction [Carbon Tetrachloride results in decreased expression of PGAP2 mRNA] (PMID 31150632)
- the compound inhibits the reaction [Carbon Tetrachloride results in increased expression of PGGT1B mRNA] (PMID 31150632)
- the compound inhibits the reaction [Carbon Tetrachloride results in decreased expression of PGLS mRNA] (PMID 31150632)
- the compound inhibits the reaction [Carbon Tetrachloride results in increased expression of PGS1 mRNA] (PMID 31150632)
- the compound inhibits the reaction [Carbon Tetrachloride results in decreased expression of PHF11 mRNA] (PMID 31150632)
- the compound inhibits the reaction [Carbon Tetrachloride results in decreased expression of PHF7 mRNA] (PMID 31150632)
- the compound inhibits the reaction [Carbon Tetrachloride results in increased expression of PHGDH mRNA] (PMID 31150632)
- the compound inhibits the reaction [Carbon Tetrachloride results in decreased expression of PHKA1 mRNA] (PMID 31150632)
- the compound inhibits the reaction [Carbon Tetrachloride results in decreased expression of PHKB mRNA] (PMID 31150632)
- the compound inhibits the reaction [Carbon Tetrachloride results in increased expression of PHLDA1 mRNA] (PMID 31150632)
- the compound inhibits the reaction [Carbon Tetrachloride results in decreased expression of PID1 mRNA] (PMID 31150632)
- the compound inhibits the reaction [Carbon Tetrachloride results in increased expression of PIEZO1 mRNA] (PMID 31150632)
- the compound inhibits the reaction [Carbon Tetrachloride results in decreased expression of PIGH mRNA] (PMID 31150632)
- the compound inhibits the reaction [Carbon Tetrachloride results in decreased expression of PIGR mRNA] (PMID 31150632)
- the compound inhibits the reaction [Carbon Tetrachloride results in decreased expression of PIGT mRNA] (PMID 31150632)
- the compound inhibits the reaction [Carbon Tetrachloride results in decreased expression of PIK3C2G mRNA] (PMID 31150632)
- the compound inhibits the reaction [Carbon Tetrachloride results in decreased expression of PINK1 mRNA] (PMID 31150632)
- the compound inhibits the reaction [Carbon Tetrachloride results in increased expression of PINX1 mRNA] (PMID 31150632)
- the compound inhibits the reaction [Carbon Tetrachloride results in decreased expression of PIP4K2B mRNA] (PMID 31150632)
- the compound inhibits the reaction [Carbon Tetrachloride results in decreased expression of PIPOX mRNA] (PMID 31150632)
- the compound inhibits the reaction [Carbon Tetrachloride results in decreased expression of PITPNM1 mRNA] (PMID 31150632)
- the compound inhibits the reaction [Carbon Tetrachloride results in increased expression of PKNOX1 mRNA] (PMID 31150632)
- the compound inhibits the reaction [Carbon Tetrachloride results in decreased expression of PKP3 mRNA] (PMID 31150632)
- the compound inhibits the reaction [Carbon Tetrachloride results in increased expression of PLAA mRNA] (PMID 31150632)
- the compound inhibits the reaction [Carbon Tetrachloride results in decreased expression of PLAAT3 mRNA] (PMID 31150632)
- the compound inhibits the reaction [Carbon Tetrachloride results in increased expression of PLAUR mRNA] (PMID 31150632)
- the compound inhibits the reaction [Carbon Tetrachloride results in decreased expression of PLBD2 mRNA] (PMID 31150632)
- the compound inhibits the reaction [Carbon Tetrachloride results in decreased expression of PLCB1 mRNA] (PMID 31150632)
- the compound inhibits the reaction [Carbon Tetrachloride results in decreased expression of PLCG1 mRNA] (PMID 31150632)
- the compound inhibits the reaction [Carbon Tetrachloride results in increased expression of PLEK2 mRNA] (PMID 31150632)
- the compound inhibits the reaction [Carbon Tetrachloride results in increased expression of PLEKHA1 mRNA] (PMID 31150632)
- the compound inhibits the reaction [Carbon Tetrachloride results in decreased expression of PLEKHB1 mRNA] (PMID 31150632)
- the compound inhibits the reaction [Carbon Tetrachloride results in decreased expression of PLEKHG5 mRNA] (PMID 31150632)
- the compound inhibits the reaction [Carbon Tetrachloride results in increased expression of PLEKHM2 mRNA] (PMID 31150632)
- the compound inhibits the reaction [Carbon Tetrachloride results in decreased expression of PLG mRNA] (PMID 31150632)
- the compound inhibits the reaction [Carbon Tetrachloride results in decreased expression of PLIN1 mRNA] (PMID 31150632)
- the compound inhibits the reaction [Carbon Tetrachloride results in increased expression of PLIN2 mRNA] (PMID 31150632)
- the compound inhibits the reaction [Carbon Tetrachloride results in increased expression of PLK2 mRNA] (PMID 31150632)
- the compound inhibits the reaction [Carbon Tetrachloride results in increased expression of PLSCR1 mRNA] (PMID 31150632)
- the compound inhibits the reaction [Carbon Tetrachloride results in decreased expression of PM20D1 mRNA] (PMID 31150632)
- the compound inhibits the reaction [Carbon Tetrachloride results in decreased expression of PNKD mRNA] (PMID 31150632)
- the compound inhibits the reaction [Carbon Tetrachloride results in increased expression of PNO1 mRNA] (PMID 31150632)
- the compound inhibits the reaction [Carbon Tetrachloride results in decreased expression of POLDIP2 mRNA] (PMID 31150632)
- the compound inhibits the reaction [Carbon Tetrachloride results in decreased expression of POLE mRNA] (PMID 31150632)
- the compound inhibits the reaction [Carbon Tetrachloride results in decreased expression of POLG2 mRNA] (PMID 31150632)
- the compound inhibits the reaction [Carbon Tetrachloride results in increased expression of POLR1A mRNA] (PMID 31150632)
- the compound inhibits the reaction [Carbon Tetrachloride results in increased expression of POLR1B mRNA] (PMID 31150632)
- the compound inhibits the reaction [Carbon Tetrachloride results in increased expression of POLR1C mRNA] (PMID 31150632)
- the compound inhibits the reaction [Carbon Tetrachloride results in increased expression of POLR1E mRNA] (PMID 31150632)
- the compound inhibits the reaction [Carbon Tetrachloride results in increased expression of POLR1F mRNA] (PMID 31150632)
- the compound inhibits the reaction [Carbon Tetrachloride results in increased expression of POLR1G mRNA] (PMID 31150632)
- the compound inhibits the reaction [Carbon Tetrachloride results in increased expression of POLR3A mRNA] (PMID 31150632)
- the compound inhibits the reaction [Carbon Tetrachloride results in increased expression of POLR3D mRNA] (PMID 31150632)
- the compound inhibits the reaction [Carbon Tetrachloride results in increased expression of POLR3E mRNA] (PMID 31150632)
- the compound inhibits the reaction [Carbon Tetrachloride results in decreased expression of POLR3GL mRNA] (PMID 31150632)
- the compound inhibits the reaction [Carbon Tetrachloride results in decreased expression of POMGNT2 mRNA] (PMID 31150632)
- the compound inhibits the reaction [Carbon Tetrachloride results in decreased expression of PON1 mRNA] (PMID 31150632)
- the compound inhibits the reaction [Carbon Tetrachloride results in decreased expression of PON2 mRNA] (PMID 31150632)
- the compound inhibits the reaction [Carbon Tetrachloride results in decreased expression of PON3 mRNA] (PMID 31150632)
- the compound inhibits the reaction [Carbon Tetrachloride results in increased expression of POTEF mRNA] (PMID 31150632)
- the compound inhibits the reaction [Carbon Tetrachloride results in decreased expression of PPARA mRNA] (PMID 31150632)
- the compound inhibits the reaction [Carbon Tetrachloride results in increased expression of PPARB mRNA] (PMID 31150632)
- the compound inhibits the reaction [Carbon Tetrachloride results in increased expression of PPARG mRNA] (PMID 31150632)
- the compound inhibits the reaction [Carbon Tetrachloride results in decreased expression of PPARGC1A mRNA] (PMID 31150632)
- the compound inhibits the reaction [Carbon Tetrachloride results in decreased expression of PPCDC mRNA] (PMID 31150632)
- the compound inhibits the reaction [Carbon Tetrachloride results in decreased expression of PPFIA2 mRNA] (PMID 31150632)
- the compound inhibits the reaction [Carbon Tetrachloride results in decreased expression of PPFIBP2 mRNA] (PMID 31150632)
- the compound inhibits the reaction [Carbon Tetrachloride results in increased expression of PPIDL1 mRNA] (PMID 31150632)
- the compound inhibits the reaction [Carbon Tetrachloride results in increased expression of PPIE mRNA] (PMID 31150632)
- the compound inhibits the reaction [Carbon Tetrachloride results in increased expression of PPIL4 mRNA] (PMID 31150632)
- the compound inhibits the reaction [Carbon Tetrachloride results in decreased expression of PPIP5K2 mRNA] (PMID 31150632)
- the compound inhibits the reaction [Carbon Tetrachloride results in increased expression of PPM1G mRNA] (PMID 31150632)
- the compound inhibits the reaction [Carbon Tetrachloride results in decreased expression of PPM1K mRNA] (PMID 31150632)
- the compound inhibits the reaction [Carbon Tetrachloride results in increased expression of PPP1R13L mRNA] (PMID 31150632)
- the compound inhibits the reaction [Carbon Tetrachloride results in increased expression of PPP1R14C mRNA] (PMID 31150632)
- the compound inhibits the reaction [Carbon Tetrachloride results in increased expression of PPP1R15A mRNA] (PMID 31150632)
- the compound inhibits the reaction [Carbon Tetrachloride results in decreased expression of PPP1R15B mRNA] (PMID 31150632)
- the compound inhibits the reaction [Carbon Tetrachloride results in decreased expression of PPP1R16A mRNA] (PMID 31150632)
- the compound inhibits the reaction [Carbon Tetrachloride results in decreased expression of PPP1R3B mRNA] (PMID 31150632)
- the compound inhibits the reaction [Carbon Tetrachloride results in decreased expression of PPP2R5A mRNA] (PMID 31150632)
- the compound inhibits the reaction [Carbon Tetrachloride results in increased expression of PPRC1 mRNA] (PMID 31150632)
- the compound inhibits the reaction [Carbon Tetrachloride results in decreased expression of PPT2 mRNA] (PMID 31150632)
- the compound inhibits the reaction [Carbon Tetrachloride results in decreased expression of PRADC1 mRNA] (PMID 31150632)
- the compound inhibits the reaction [Carbon Tetrachloride results in increased expression of PRAG1 mRNA] (PMID 31150632)
- the compound inhibits the reaction [Carbon Tetrachloride results in increased expression of PRAMEF8 mRNA] (PMID 31150632)
- the compound inhibits the reaction [Carbon Tetrachloride results in increased expression of PRDM4 mRNA] (PMID 31150632)
- the compound inhibits the reaction [Carbon Tetrachloride results in decreased expression of PRICKLE4 mRNA] (PMID 31150632)
- the compound inhibits the reaction [Carbon Tetrachloride results in increased expression of PRKAA1 mRNA] (PMID 31150632)
- the compound inhibits the reaction [Carbon Tetrachloride results in decreased expression of PRKAA2 mRNA] (PMID 31150632)
- the compound inhibits the reaction [Carbon Tetrachloride results in decreased expression of PRKACA mRNA] (PMID 31150632)
- the compound inhibits the reaction [Carbon Tetrachloride results in decreased expression of PRKD3 mRNA] (PMID 31150632)
- the compound inhibits the reaction [Carbon Tetrachloride results in decreased expression of PRKDC mRNA] (PMID 31150632)
- the compound inhibits the reaction [Carbon Tetrachloride results in decreased expression of PRKRA mRNA] (PMID 31150632)
- the compound inhibits the reaction [Carbon Tetrachloride results in increased expression of PRKRIP1 mRNA] (PMID 31150632)
- the compound inhibits the reaction [Carbon Tetrachloride results in increased expression of PRKX mRNA] (PMID 31150632)
- the compound inhibits the reaction [Carbon Tetrachloride results in increased expression of PRMT1 mRNA] (PMID 31150632)
- the compound inhibits the reaction [Carbon Tetrachloride results in increased expression of PRMT3 mRNA] (PMID 31150632)
- the compound inhibits the reaction [Carbon Tetrachloride results in increased expression of PRMT6 mRNA] (PMID 31150632)
- the compound inhibits the reaction [Carbon Tetrachloride results in increased expression of PRNP mRNA] (PMID 31150632)
- the compound inhibits the reaction [Carbon Tetrachloride results in decreased expression of PROC mRNA] (PMID 31150632)
- the compound inhibits the reaction [Carbon Tetrachloride results in increased expression of PROCR mRNA] (PMID 31150632)
- the compound inhibits the reaction [Carbon Tetrachloride results in decreased expression of PRODH2 mRNA] (PMID 31150632)
- the compound inhibits the reaction [Carbon Tetrachloride results in decreased expression of PROS1 mRNA] (PMID 31150632)
- the compound inhibits the reaction [Carbon Tetrachloride results in decreased expression of PROSER2 mRNA] (PMID 31150632)
- the compound inhibits the reaction [Carbon Tetrachloride results in decreased expression of PROZ mRNA] (PMID 31150632)
- the compound inhibits the reaction [Carbon Tetrachloride results in increased expression of PRPF19 mRNA] (PMID 31150632)
- the compound inhibits the reaction [Carbon Tetrachloride results in increased expression of PRPS1 mRNA] (PMID 31150632)
- the compound inhibits the reaction [Carbon Tetrachloride results in decreased expression of PRSS53 mRNA] (PMID 31150632)
- the compound inhibits the reaction [Carbon Tetrachloride results in increased expression of PSAT1 mRNA] (PMID 31150632)
- the compound inhibits the reaction [Carbon Tetrachloride results in decreased expression of PSD3 mRNA] (PMID 31150632)
- the compound inhibits the reaction [Carbon Tetrachloride results in decreased expression of PSEN2 mRNA] (PMID 31150632)
- the compound inhibits the reaction [Carbon Tetrachloride results in decreased expression of PSENEN mRNA] (PMID 31150632)
- the compound inhibits the reaction [Carbon Tetrachloride results in decreased expression of PSMB9 mRNA] (PMID 31150632)
- the compound inhibits the reaction [Carbon Tetrachloride results in increased expression of PSMC2 mRNA] (PMID 31150632)
- the compound inhibits the reaction [Carbon Tetrachloride results in increased expression of PSMC4 mRNA] (PMID 31150632)
- the compound inhibits the reaction [Carbon Tetrachloride results in increased expression of PSMD11 mRNA] (PMID 31150632)
- the compound inhibits the reaction [Carbon Tetrachloride results in increased expression of PSMD12 mRNA] (PMID 31150632)
- the compound inhibits the reaction [Carbon Tetrachloride results in increased expression of PSMD14 mRNA] (PMID 31150632)
- the compound inhibits the reaction [Carbon Tetrachloride results in increased expression of PSMD3 mRNA] (PMID 31150632)
- the compound inhibits the reaction [Carbon Tetrachloride results in increased expression of PSMD4 mRNA] (PMID 31150632)
- the compound inhibits the reaction [Carbon Tetrachloride results in increased expression of PSMD5 mRNA] (PMID 31150632)
- the compound inhibits the reaction [Carbon Tetrachloride results in increased expression of PSMD6 mRNA] (PMID 31150632)
- the compound inhibits the reaction [Carbon Tetrachloride results in increased expression of PSMD7 mRNA] (PMID 31150632)
- the compound inhibits the reaction [Carbon Tetrachloride results in increased expression of PSMD8 mRNA] (PMID 31150632)
- the compound inhibits the reaction [Carbon Tetrachloride results in increased expression of PSME3 mRNA] (PMID 31150632)
- the compound inhibits the reaction [Carbon Tetrachloride results in increased expression of PSPC1 mRNA] (PMID 31150632)
- the compound inhibits the reaction [Carbon Tetrachloride results in increased expression of PSPH mRNA] (PMID 31150632)
- the compound inhibits the reaction [Carbon Tetrachloride results in decreased expression of PTGER3 mRNA] (PMID 31150632)
- the compound inhibits the reaction [Carbon Tetrachloride results in increased expression of PTGES3 mRNA] (PMID 31150632)
- the compound inhibits the reaction [Carbon Tetrachloride results in decreased expression of PTGR2 mRNA] (PMID 31150632)
- the compound inhibits the reaction [Carbon Tetrachloride results in decreased expression of PTGR3 mRNA] (PMID 31150632)
- the compound inhibits the reaction [Carbon Tetrachloride results in decreased expression of PTH1R mRNA] (PMID 31150632)
- the compound inhibits the reaction [Carbon Tetrachloride results in decreased expression of PTMS mRNA] (PMID 31150632)
- the compound inhibits the reaction [Carbon Tetrachloride results in increased expression of PTPN23 mRNA] (PMID 31150632)
- the compound inhibits the reaction [Carbon Tetrachloride results in decreased expression of PTPRD mRNA] (PMID 31150632)
- the compound inhibits the reaction [Carbon Tetrachloride results in decreased expression of PTPRF mRNA] (PMID 31150632)
- the compound inhibits the reaction [Carbon Tetrachloride results in decreased expression of PTPRH mRNA] (PMID 31150632)
- the compound inhibits the reaction [Carbon Tetrachloride results in increased expression of PTPRZ1 mRNA] (PMID 31150632)
- the compound inhibits the reaction [Carbon Tetrachloride results in increased expression of PTRH1 mRNA] (PMID 31150632)
- the compound inhibits the reaction [Carbon Tetrachloride results in increased expression of PUM3 mRNA] (PMID 31150632)
- the compound inhibits the reaction [Carbon Tetrachloride results in increased expression of PUM3L1 mRNA] (PMID 31150632)
- the compound inhibits the reaction [Carbon Tetrachloride results in increased expression of PUS1 mRNA] (PMID 31150632)
- the compound inhibits the reaction [Carbon Tetrachloride results in increased expression of PUS3 mRNA] (PMID 31150632)
- the compound inhibits the reaction [Carbon Tetrachloride results in increased expression of PUS7 mRNA] (PMID 31150632)
- the compound inhibits the reaction [Carbon Tetrachloride results in increased expression of PUS7L mRNA] (PMID 31150632)
- the compound inhibits the reaction [Carbon Tetrachloride results in increased expression of PVR mRNA] (PMID 31150632)
- the compound inhibits the reaction [Carbon Tetrachloride results in decreased expression of PXMP2 mRNA] (PMID 31150632)
- the compound inhibits the reaction [Carbon Tetrachloride results in decreased expression of PXYLP1 mRNA] (PMID 31150632)
- the compound inhibits the reaction [Carbon Tetrachloride results in decreased expression of PYCR3 mRNA] (PMID 31150632)
- the compound inhibits the reaction [Carbon Tetrachloride results in decreased expression of PZP mRNA] (PMID 31150632)
- the compound inhibits the reaction [Carbon Tetrachloride results in decreased expression of QDPR mRNA] (PMID 31150632)
- the compound inhibits the reaction [Carbon Tetrachloride results in decreased expression of QPRT mRNA] (PMID 31150632)
- the compound inhibits the reaction [Carbon Tetrachloride results in increased expression of QSOX2 mRNA] (PMID 31150632)
- the compound inhibits the reaction [Carbon Tetrachloride results in increased expression of QTRT1 mRNA] (PMID 31150632)
- the compound inhibits the reaction [Carbon Tetrachloride results in increased expression of QTRT2 mRNA] (PMID 31150632)
- the compound inhibits the reaction [Carbon Tetrachloride results in decreased expression of R3HDM4 mRNA] (PMID 31150632)
- the compound inhibits the reaction [Carbon Tetrachloride results in decreased expression of RAB11FIP4 mRNA] (PMID 31150632)
- the compound inhibits the reaction [Carbon Tetrachloride results in increased expression of RAB24 mRNA] (PMID 31150632)
- the compound inhibits the reaction [Carbon Tetrachloride results in decreased expression of RAB29 mRNA] (PMID 31150632)
- the compound inhibits the reaction [Carbon Tetrachloride results in decreased expression of RAB3A mRNA] (PMID 31150632)
- the compound inhibits the reaction [Carbon Tetrachloride results in decreased expression of RAB40B mRNA] (PMID 31150632)
- the compound inhibits the reaction [Carbon Tetrachloride results in increased expression of RAB5AL1 mRNA] (PMID 31150632)
- the compound inhibits the reaction [Carbon Tetrachloride results in increased expression of RAB6A mRNA] (PMID 31150632)
- the compound inhibits the reaction [Carbon Tetrachloride results in increased expression of RAD17 mRNA] (PMID 31150632)
- the compound inhibits the reaction [Carbon Tetrachloride results in increased expression of RAD18 mRNA] (PMID 31150632)
- the compound inhibits the reaction [Carbon Tetrachloride results in decreased expression of RAD51D mRNA] (PMID 31150632)
- the compound inhibits the reaction [Carbon Tetrachloride results in increased expression of RAE1 mRNA] (PMID 31150632)
- the compound inhibits the reaction [Carbon Tetrachloride results in increased expression of RAI14 mRNA] (PMID 31150632)
- the compound inhibits the reaction [Carbon Tetrachloride results in increased expression of RAN mRNA] (PMID 31150632)
- the compound inhibits the reaction [Carbon Tetrachloride results in increased expression of RANBP1 mRNA] (PMID 31150632)
- the compound inhibits the reaction [Carbon Tetrachloride results in increased expression of RANGAP1 mRNA] (PMID 31150632)
- the compound inhibits the reaction [Carbon Tetrachloride results in increased expression of RAP2B mRNA] (PMID 31150632)
- the compound inhibits the reaction [Carbon Tetrachloride results in decreased expression of RAPGEF4 mRNA] (PMID 31150632)
- the compound inhibits the reaction [Carbon Tetrachloride results in decreased expression of RARRES2 mRNA] (PMID 31150632)
- the compound inhibits the reaction [Carbon Tetrachloride results in increased expression of RARS1 mRNA] (PMID 31150632)
- the compound inhibits the reaction [Carbon Tetrachloride results in increased expression of RASA2 mRNA] (PMID 31150632)
- the compound inhibits the reaction [Carbon Tetrachloride results in increased expression of RASL11B mRNA] (PMID 31150632)
- the compound inhibits the reaction [Carbon Tetrachloride results in increased expression of RASL2-9 mRNA] (PMID 31150632)
- the compound inhibits the reaction [Carbon Tetrachloride results in increased expression of RBBP5 mRNA] (PMID 31150632)
- the compound inhibits the reaction [Carbon Tetrachloride results in decreased expression of RBBP9 mRNA] (PMID 31150632)
- the compound inhibits the reaction [Carbon Tetrachloride results in decreased expression of RBFA mRNA] (PMID 31150632)
- the compound inhibits the reaction [Carbon Tetrachloride results in decreased expression of RBKS mRNA] (PMID 31150632)
- the compound inhibits the reaction [Carbon Tetrachloride results in decreased expression of RBL2 mRNA] (PMID 31150632)
- the compound inhibits the reaction [Carbon Tetrachloride results in increased expression of RBM15B mRNA] (PMID 31150632)
- the compound inhibits the reaction [Carbon Tetrachloride results in increased expression of RBM17 mRNA] (PMID 31150632)
- the compound inhibits the reaction [Carbon Tetrachloride results in increased expression of RBM19 mRNA] (PMID 31150632)
- the compound inhibits the reaction [Carbon Tetrachloride results in decreased expression of RBM47 mRNA] (PMID 31150632)
- the compound inhibits the reaction [Carbon Tetrachloride results in increased expression of RBPJL2 mRNA] (PMID 31150632)
- the compound inhibits the reaction [Carbon Tetrachloride results in decreased expression of RCBTB1 mRNA] (PMID 31150632)
- the compound inhibits the reaction [Carbon Tetrachloride results in decreased expression of RCBTB2 mRNA] (PMID 31150632)
- the compound inhibits the reaction [Carbon Tetrachloride results in increased expression of RCC2 mRNA] (PMID 31150632)
- the compound inhibits the reaction [Carbon Tetrachloride results in increased expression of RCN1 mRNA] (PMID 31150632)
- the compound inhibits the reaction [Carbon Tetrachloride results in decreased expression of RDH7 mRNA] (PMID 31150632)
- the compound inhibits the reaction [Carbon Tetrachloride results in decreased expression of REG4 mRNA] (PMID 31150632)
- the compound inhibits the reaction [Carbon Tetrachloride results in increased expression of REL mRNA] (PMID 31150632)
- the compound inhibits the reaction [Carbon Tetrachloride results in increased expression of RELA mRNA] (PMID 31150632)
- the compound inhibits the reaction [Carbon Tetrachloride results in increased expression of RELB mRNA] (PMID 31150632)

Compound: schizandrin B (MeSH C015499)
